Fn14, a Downstream Target of the TGFB Signaling Pathway, Regulates Fibroblast Activation
Fn14, a Downstream Target of the TGF-β Signaling Pathway, Regulates Fibroblast Activation. Shaoxian Chen, et al. PLoS One. 2015;10(12):e0143802. PMC4666639, F6

The TGF-β signaling pathway increases Fn14 expression through SMAD4 binding to the Fn14 promoter in human dermal fibroblasts. Then, upregulated Fn14 expression promotes ECM synthesis and fibroblast activation.

Automatic matches of the figure's words to Homo sapiens gene names (unchecked): SMAD4, SMAD2, SMAD3
